MetaCyc pathway: guanine and guanosine salvage II

4 reactions in ModelSEED biochemistry, ordered through shared intermediates.

1. rxn00915 | GMP:diphosphate 5-phospho-alpha-D-ribosyltransferase | PPi + GMP <=> PRPP + Guanine | EC 2.4.2.22, 2.4.2.7, 2.4.2.8; dG'0 7.1 +/- 0.0 kcal/mol (openTECR)
2. rxn01226 | Guanosine ribohydrolase | H2O + Guanosine <=> D-Ribose + Guanine | EC 3.2.2.1, 3.2.2.8; dG'0 -1.0 +/- 0.7 kcal/mol (eQuilibrator)
3. rxn15229 | Guanosine ribohydrolase | H2O + Guanosine => Guanine + beta-D-Ribofuranose | EC 3.2.2.1; dG'0 -3.4 +/- 0.7 kcal/mol (eQuilibrator)
4. rxn26067 | guanosine hydrolase | H2O + Guanosine => Guanine + RIBOSE | EC 3.2.2.1; dG'0 -2.9 +/- 0.7 kcal/mol (eQuilibrator)

Classes: Guanine and Guanosine Salvage; Purine Nucleotide Salvage; Purine Nucleotide Biosynthesis; Nucleoside and Nucleotide Biosynthesis